Candidate Homo sapiens genes, from OCR of the figure and alias matching: GDF11, SNHG15, BMP7, BMP4

Caption: lncRNA regulates adipocyte differentiation through TGF-β/BMPs/Smad signaling pathway. (The right angle arrow indicates the regulation of downstream target gene expression)
Paper: The Function and Mechanism of Long Noncoding RNAs in Adipogenic Differentiation. Junhao Chen, et al. Genes (Basel). 2024 Jul;15(7). PMC11275360, F4
Pathway figure: lncRNA regulates adipocyte differentiation through TGFB/BMPs/Smad signaling pathway
